RZZ complex
Type: complex
Organism: Homo sapiens
Identifier: SIGNOR-C357
Members: ZW10, ZWINT, KNTC1, ZWILCH

Targets:
- RZZ complex (complex) up-regulates the activity of DCTN2 by relocalization. PMID 20462495